hesx1 (ZFIN:ZDB-GENE-990415-130)
Organism: Danio rerio
Type: Gene Ontology causal activity model

Annotated activities:
- hesx1 acts causally upstream of or within forebrain development [PMID 22007134]